Possible Homo sapiens genes, matched automatically to the figure's text: PIK3CA, PIK3CB, PIK3CD, PIK3CG, PIK3R3, PIK3R4, PIK3R5, PIK3R6, PIK3R1, PIK3R2, IRS1, PRRT2, PRKCA, PRKCB, PRKCD, PRKCE, PRKCG, PRKCH, PRKCI, PRKCQ, PRKCZ, PRKD3, AKT1, PTK2B, AKT2, AKT3, CPT1A, CPT2, CHPT1

Caption: Several mechanisms may account for the toxic effects of saturated fatty acids: 1. Palmitic Acid is used by Serine Palmitoyl Transferase to generate cytoplasmic ceramide, which activates JNK1/2 that interacts with Bax in the mitochondrial membrane and results in the release of cytochrome C due to reduction of cardiolipin (ceramide-dependent mechanism). 2. Palmitic acid can inhibit AMPK, which increases malonyl-CoA levels, inhibits CPT-1, and causes accumulation of fatty acids and lipotoxicity. 3. Palmitic acid contributes to the increase of DAG that induces the upregulation of PKC. PKC inhibits the insulin-signaling pathway by blocking IRS-1. 4. The insulin-signaling pathway can be inhibited by ceramide-mediated increased PP2A, which dephosphorylates (inactivates) the anti-apoptotic PKB/Akt; inhibition of PKB/Akt may induce apoptosis. Dephosphorylated Akt reduces AMPK activity that can lead to lipotoxicity (see above). 5. Palmitic acid may be incorporated into phospholipid and TG species in microsomal membranes, resulting in compromised ER membrane integrity and redistribution of protein-folding chaperones to the cytosol (ER stress). 6. Esterification of palmitate can also cause ER fission directly. Intensive ER stress may result in apoptosis.
Paper: Cardiac Lipotoxicity: Molecular Pathways and Therapeutic Implications. Konstantinos Drosatos, et al. Curr Heart Fail Rep. ;10(2):109-121. PMC3647019, F3
Pathway figure: Cardiac Lipotoxicity: Molecular Pathways and Therapeutic Implications
